C1x-C8x:*-*:C1x+C2y-C8x+C8y; C1x-C8x:*-*:C1x+C5x-C8x+C8y; C5x-C8y:*-*:C1x+N1x+O5x-C8x+N5x+O1a; N1x-N5x:*-*:C2x+C5x-C8x+C8y
KEGG reaction class RC02422 (atom-type changes at the reaction centre, the different atoms and the matched atoms)

[Substrate-product pairs]
6-Hydroxynicotinate / 6-Oxo-1,4,5,6-tetrahydronicotinate

[Reactions]
6-Hydroxynicotinate + Reduced ferredoxin <=> 6-Oxo-1,4,5,6-tetrahydronicotinate + Oxidized ferredoxin (R03164)
